Organism: Homo sapiens
Source: DisGeNet, disease

Members (59):
1. ABCB1, ADRA2A, AKT1, ALB, AUTS2, BDNF, CHD2, CHRM1, CHRM2, CNTNAP2, ERN1, FLNA, FOLR1, FOS, FOSB, GABRB3, GFAP, GPX1, GRIN2A, GRIN2B, GRM1, HCN1, ILK, KCNAB2, KCNH1, KCNQ2, L2HGDH, MEF2C, NPY, NPY2R, OPRD1, OPRM1, P2RX2, P2RX4, PCDH19, POLG, POMC, RAB39B, SCN1A, SCN2A, SCN8A, SELENOW, SLC12A2, SLC12A5, SLC1A1, SLC1A2, SLC1A3, SLC4A10, SPARCL1, STAMBP
2. STX1B, SYNGAP1, TGFB1, TSC1, TSC2, TXNRD1, UBE3A, VDAC1, VDAC2

Category: Epilepsy, Cryptogenic